1-hexadecanoyl,2-(11Z)-octadecenoyl-sn-glycerol 3-phosphate (cpd30419) in ModelSEED biochemistry

Formed in:
- 1-hexadecanoyl-sn-glycerol 3-phosphate + (11Z)-octadecenoyl-coa <=> CoA + 1-hexadecanoyl,2-(11Z)-octadecenoyl-sn-glycerol 3-phosphate (rxn34856)
- ATP + 1,2-Diacyl-sn-glycerol (1-hexadecanoyl,2-(11Z)-octadecenoyl, 16:0/18:1(11Z)) <=> ADP + H+ + 1-hexadecanoyl,2-(11Z)-octadecenoyl-sn-glycerol 3-phosphate (rxn34876)
Consumed in:
- H2O + 1-hexadecanoyl,2-(11Z)-octadecenoyl-sn-glycerol 3-phosphate <=> Phosphate + 1,2-Diacyl-sn-glycerol (1-hexadecanoyl,2-(11Z)-octadecenoyl, 16:0/18:1(11Z)) (rxn34995)
- 1,2-Diacyl-sn-glycerol (1-hexadecanoyl,2-(11Z)-octadecenoyl, 16:0/18:1(11Z)) + 1-hexadecanoyl,2-(11Z)-octadecenoyl-sn-glycerol 3-phosphate <=> 1-hexadecanoyl-sn-glycerol 3-phosphate + Triacylglycerol (16:0/18:1(11Z)/18:1(11Z)) (rxn35023)
- 1,2-Diacyl-sn-glycerol (1-hexadecanoyl,2-(9Z)-octadecenoyl, 16:0/18:1(9Z)) + 1-hexadecanoyl,2-(11Z)-octadecenoyl-sn-glycerol 3-phosphate <=> 1-hexadecanoyl-sn-glycerol 3-phosphate + Triacylglycerol (16:0/18:1(9Z)/18:1(11Z)) (rxn35032)
- 1,2-Diacyl-sn-glycerol (1-octadecanoyl,2-(9Z)-octadecenoyl, 18:0/18:1(9Z)) + 1-hexadecanoyl,2-(11Z)-octadecenoyl-sn-glycerol 3-phosphate <=> 1-hexadecanoyl-sn-glycerol 3-phosphate + Triacylglycerol (18:0/18:1(9Z)/18:1(11Z)) (rxn35041)
- 1,2-Diacyl-sn-glycerol (1,2-di-(11Z)-octadecenoyl, 18:1(11Z)/18:1(11Z)) + 1-hexadecanoyl,2-(11Z)-octadecenoyl-sn-glycerol 3-phosphate <=> 1-hexadecanoyl-sn-glycerol 3-phosphate + Triacylglycerol (18:1(11Z)/18:1(11Z)/18:1(11Z)) (rxn35050)
- 1,2-Diacyl-sn-glycerol (1-(11Z)-octadecenoyl,2-(9Z)-octadecenoyl, 18:1(11Z)/18:1(9Z)) + 1-hexadecanoyl,2-(11Z)-octadecenoyl-sn-glycerol 3-phosphate <=> 1-hexadecanoyl-sn-glycerol 3-phosphate + Triacylglycerol (18:1(11Z)/18:1(9Z)/18:1(11Z)) (rxn35059)
- 1,2-Diacyl-sn-glycerol (1-(9Z)-octadecenoyl,2-(11Z)-octadecenoyl, 18:1(9Z)/18:1(11Z)) + 1-hexadecanoyl,2-(11Z)-octadecenoyl-sn-glycerol 3-phosphate <=> 1-hexadecanoyl-sn-glycerol 3-phosphate + Triacylglycerol (18:1(9Z)/18:1(11Z)/18:1(11Z)) (rxn35068)
- 1,2-Diacyl-sn-glycerol (1,2-di-(9Z)-octadecenoyl, 18:1(9Z)/18:1(9Z)) + 1-hexadecanoyl,2-(11Z)-octadecenoyl-sn-glycerol 3-phosphate <=> 1-hexadecanoyl-sn-glycerol 3-phosphate + Triacylglycerol (18:1(9Z)/18:1(9Z)/18:1(11Z)) (rxn35077)